Reactions and enzymes of one metabolic pathway
- tetramethylammonium-corrinoid protein Co-methyltransferase (EC 2.1.1.252): tetramethylammonium + a [Co(I) tetramethylammonium-specific corrinoid protein] = a [methyl-Co(III) tetramethylammonium-specific corrinoid protein] + trimethylamine
   note: natural substrates, protein
   ids: MetaCyc RXN-8132; BRENDA BR50048
- [methyl-Co(III) tetramethylammonium-specific corrinoid protein]:coenzyme M methyltransferase (EC 2.1.1.253): a [methyl-Co(III) tetramethylammonium-specific corrinoid protein] + CoM = methyl-CoM + a [Co(I) tetramethylammonium-specific corrinoid protein]
   note: natural substrates, protein
   ids: MetaCyc RXN-8133; BRENDA BR50049
Gene names in square brackets are Swiss-Prot proteins with that EC number.

Pathway: methanogenesis from tetramethylammonium (MetaCyc pathway; reactions matched in BKMS-react)